CITED4: innate immunity interactions
Curated in InnateDB. Organism: Homo sapiens.

- EGR1 interacts with CITED4 (physical association; CITED4 dna). chromatin immunoprecipitation assay, prostate cancer cell line, PMID 19032775